Regulator: nifedipine
Type: chemical
Organism: Homo sapiens
Identifier: CHEBI:7565

Targets:
nifedipine (chemical) up-regulates the activity of NR1I2 by chemical activation. PMID 9770465